Monitoring Neurochemistry in Traumatic Brain Injury Patients Using Microdialysis Integrated with Biosensors: A Review
Monitoring Neurochemistry in Traumatic Brain Injury Patients Using Microdialysis Integrated with Biosensors: A Review. Chisomo Zimphango, et al. Metabolites. 2022 May;12(5):393. PMC9146878, F1

Illustration of glucose, lactate, and pyruvate within the major energy pathways. Hexokinases uses ATP to phosphorylate glucose to glucose 6P (glucose 6-phosphate) in the first irreversible step of glycolysis. Glucose 6P can either undergo alternative metabolic fates or continue down the glycolytic pathway to generate pyruvate. Pyruvate can be utilised either by oxidative metabolism via the tricarboxylic acid (TCA) cycle or remain in the cytosol where it is converted to lactate. The glycolytic pathway that takes place in the cytoplasm produces a net yield of 2 ATP per molecule of glucose (2 ATP molecules are utilised early on but then paid back later with the generation of 4 ATP). Overall, the yield per mole of glucose metabolised fully to CO2 by combination of glycolysis and mitochondrial metabolism is theoretically 36–38 moles of ATP.
